Gamma-aminobutyric acid type B receptor
Organism: Cricetulus griseus
Source: CORUM 5.0

Subunits:
Gabbr1
Gabbr2